A mathematical model


Rules and equations
- d(HCO3_i)/dt = 60
- x_T = x_Tmax / (1 + HCO3_i / K_I)
- beta_p = HCO3_e / Kb_p
- beta_pp = HCO3_i / Kb_pp
- gamma_p = Cl_e / Kc_p
- gamma_pp = Cl_i / Kc_pp
- sigma = (1 + beta_p + gamma_p) * (Pb_pp * beta_pp + Pc_pp * gamma_pp) + (1 + beta_pp + gamma_pp) * (Pb_p * beta_p + Pc_p * gamma_p)
- x_p = x_T * (Pb_pp * beta_pp + Pc_pp * gamma_pp) / sigma
- x_pp = x_T * (Pb_p * beta_p + Pc_p * gamma_p) / sigma
- Jb_influx = x_T / sigma * Pb_p * beta_p * (Pb_pp * beta_pp + Pc_pp * gamma_pp)
- Jc_influx = x_T / sigma * Pc_p * gamma_p * (Pb_pp * beta_pp + Pc_pp * gamma_pp)
- J_HCO3 = x_T / sigma * (Pb_pp * beta_pp * Pc_p * gamma_p - Pb_p * beta_p * Pc_pp * gamma_pp)
- J_Cl = -J_HCO3
- Jo_bm = (1 / x_T * (1 / Pb_p + 1 / Pb_pp + Kb_pp / (Pb_pp * HCO3_i)))^(-1)
- Ji_bm = (1 / x_T * (1 / Pb_p + 1 / Pb_pp + Kb_p / (Pb_p * HCO3_e)))^(-1)
- Js_bm = (1 / x_T * (1 / Pb_p + 1 / Pb_pp))^(-1)
- Jo_cm = (1 / x_T * (1 / Pc_p + 1 / Pc_pp + Kc_pp / (Pc_pp * Cl_i)))^(-1)
- Ji_cm = (1 / x_T * (1 / Pc_p + 1 / Pc_pp + Kc_p / (Pc_p * Cl_e)))^(-1)
- Js_cm = (1 / x_T * (1 / Pc_p + 1 / Pc_pp))^(-1)

Parameters
HCO3_i = 0; HCO3_e = 26; Cl_i = 29; Cl_e = 114; x_Tmax = 1; K_I = 172; Kc_p = 50; Kc_pp = 50; Kb_p = 198; Kb_pp = 198; Pc_p = 562; Pc_pp = 61
Pb_p = 1247; Pb_pp = 135

This is Weinstein2000_OMCD (BioModels MODEL1006230037).

Publication: PMID 10894785

This a model from the article:
A mathematical model of the outer medullary collecting duct of the rat.
Weinstein AM. Am J Physiol Renal Physiol 2000 Jul;279(1):F24-45 10894785 ,
Abstract:
A mathematical model of the outer medullary collecting duct (OMCD) has been developed, consisting of alpha-intercalated cells and a paracellular pathway, and which includes Na(+), K(+), Cl(-), HCO(3)(-), CO(2), H(2)CO(3), phosphate, ammonia, and urea. Proton secretion across the luminal cell membrane is mediated by both H(+)-ATPase and H-K-ATPase, with fluxes through the H-K-ATPase given by a previously developed kinetic model (Weinstein AM. Am J Physiol Renal Physiol 274: F856-F867, 1998). The flux across each ATPase is substantial, and variation in abundance of either pump can be used to control OMCD proton secretion. In comparison with the H(+)-ATPase, flux through the H-K-ATPase is relatively insensitive to changes in lumen pH, so as luminal acidification proceeds, proton secretion shifts toward this pathway. Peritubular HCO(3)(-) exit is via a conductive pathway and via the Cl(-)/HCO(3)(-) exchanger, AE1. To represent AE1, a kinetic model has been developed based on transport studies obtained at 38 degrees C in red blood cells. (Gasbjerg PK, Knauf PA, and Brahm J. J Gen Physiol 108: 565-575, 1996; Knauf PA, Gasbjerg PK, and Brahm J. J Gen Physiol 108: 577-589, 1996). Model calculations indicate that if all of the chloride entry via AE1 recycles across a peritubular chloride channel and if this channel is anything other than highly selective for chloride, then it should conduct a substantial fraction of the bicarbonate exit. Since both luminal membrane proton pumps are sensitive to small changes in cytosolic pH, variation in density of either AE1 or peritubular anion conductance can modulate OMCD proton secretory rate. With respect to the OMCD in situ, available buffer is predicted to be abundant, including delivered HCO(3)(-) and HPO(4)(2-), as well as peritubular NH(3). Thus, buffer availability is unlikely to exert a regulatory role in total proton secretion by this tubule segment.
This model was taken from the CellML repository and automatically converted to SBML.
The original model was: Weinstein AM. (2000) - version=1.0
The original CellML model was created by:
Jonna Terkildsen
The University of Auckland